Biosynthesis of ansamycins

ModelSEED model template for Gram-positive bacteria, version 7. Each reaction is followed by the functional roles that bring it into a model.

Kanosamine 6-phosphate <=> Aminofructose 6-phosphate (rxn04442; conditional)
ribose-5-phosphate + Aminofructose 6-phosphate <=> Sedoheptulose7-phosphate + Iminoerythrose 4-phosphate (rxn04443; conditional)
H2O + Phosphoenolpyruvate + Iminoerythrose 4-phosphate => Phosphate + AminoDAHP (rxn04444; gapfilling)
AminoDAHP => Phosphate + H+ + AminoDHQ (rxn04445; gapfilling)
AminoDHQ <=> H2O + AminoDHS (rxn04446; gapfilling)
AminoDHS <=> H2O + H+ + AHBA (rxn04448; conditional)
NAD + UDP-glucose <=> NADH + H+ + UDP-3-ketoglucose (rxn04447; gapfilling)